# Ganglioside GD1c(t18:0)

SwissLipids class SLM:000758457.
Synonyms: N-acetyl-alpha-neuraminosyl-(2->8)-N-acetyl-alpha-neuraminosyl-(2->3)-beta-D-galactosyl-(1->3)-N-acetyl-beta-D-galactosaminyl-(1->4)-beta-D-galactosyl-(1->4)-beta-D-glucosyl-(1<->1')-ceramide(t18:0)(2-)
Parent class: Ganglioside GD1c
Formula: C67H113N4O40R
SMILES: O[C@H]1[C@H]([C@H](O[C@H]([C@@H]1O)O[C@@H]2[C@H](O[C@@H](OC[C@@H]([C@@H]([C@@H](CCCCCCCCCCCCCC)O)O)NC(=O)*)[C@@H]([C@H]2O)O)CO)CO)O[C@H]3[C@@H]([C@H]([C@@H](O)[C@H](O3)CO)O[C@H]4[C@@H]([C@@H](O[C@]5(O[C@]([C@@H]([C@H](C5)O)NC(C)=O)([C@@H]([C@H](O[C@]6(O[C@]([C@@H]([C@H](C6)O)NC(C)=O)([C@@H]([C@@H](CO)O)O)[H])C(=O)[O-])CO)O)[H])C([O-])=O)[C@H]([C@H](O4)CO)O)O)NC(C)=O
ChEBI: CHEBI:141656
Lipid structures in the class: 85